Regulon: IdeR regulon
Organism: Eubacterium rectale ATCC 33656
Source: RegPrecise 3
Regulator type: Transcription factor
Regulation mode: repressor
Size: 9 genes in 5 operons
Method: comparative genomics reconstruction; positions are relative to the first gene's start codon
Biological process: Iron homeostasis
Effector: Iron ion, (Fe2+)
Regulator family: DtxR
Regulator locus tag: EUBREC_2328
Regulog: IdeR - Clostridia-3

Regulated operons:
- EUBREC_1233-COG2217. Site: CTTGTAAGTAAACTTTAACTAT at -53 (score 4.4). Genes: EUBREC_1233: hypothetical protein; COG2217 (EUBREC_1234): Cation transporting ATPase.
- feoB-EUBREC_1584-fur. Site: TAGGTTAGTAAATACAAACTAT at -59 (score 5.4). Genes: feoB (EUBREC_1583): Ferrous iron transport protein B; EUBREC_1584: hypothetical protein; fur (EUBREC_1585): Transcriptional regulator for iron transport and metabolism, Fur family.
- EUBREC_1581-feoA. Sites: AAAGTAAGAAAAATCTAAAAAA at -130 (score 5); CACGTTAGAGTATACTAACACC at -90 (score 5.4). Genes: EUBREC_1581: hypothetical protein; feoA (EUBREC_1582): Ferrous iron transport protein A.
- ideR. Site: ATAGTTAGTATACACTAACGCG at -180 (score 5.8). Genes: ideR (EUBREC_2328): Predicted iron-dependent repressor, DtxR family.
- eno. Site: TTAGTTAGATTAAACTAACTGT at -112 (score 5.4). Genes: eno (EUBREC_2823): Enolase (EC 4.2.1.11).
